Poxvirus-OPG188 inhibition of host cGAS-STING pathway (Human-Poxvirus)
GO-CAM causal activity model. Organism: Homo sapiens, Vaccinia virus WR.

Activities in causal order:
1. 2',3'-cyclic GMP-AMP synthase activity, enabled by CGAS [direct assay: PMID 23258413]
   occurs in: cytoplasm [PMID 23258413]
   output: 2'-3'-cGAMP(2-) [PMID 23258413]
   part of: activation of innate immune response [PMID 23258413]
2. nuclease activity, enabled by OPG188 [direct assay: PMID 30728498]
   input: 2'-3'-cGAMP(2-)
   occurs in: host cell cytoplasm [PMID 30728498]
   part of: symbiont-mediated suppression of host innate immune response [PMID 30728498]
   removes input for (-) step 3 (STING1 2',3'-cyclic GMP-AMP binding) [direct assay: PMID 30728498]
3. 2',3'-cyclic GMP-AMP binding, enabled by STING1 [direct assay: PMID 23747010]
   input: 2'-3'-cGAMP(2-) [PMID 23747010]
   occurs in: endoplasmic reticulum-Golgi intermediate compartment membrane [PMID 30842662]
   part of: activation of innate immune response [PMID 23910378]

Gene products: CGAS, OPG188, STING1